Targeting Metabolism for Cancer Therapy
Targeting Metabolism for Cancer Therapy. Alba Luengo, et al. Cell Chem Biol. ;24(9):1161-1180. PMC5744685, F6

The glycolytic intermediate 3-phophoglycerate (3-PG) is metabolized to serine in a three-step pathway where the first step is catalyzed by the enzyme phosphoglycerate dehydrogenase (PHGDH), which can be inhibited by NCT-503 and CBR-5884. Serine metabolism to glycine by serine hydroxymethyltransferase (SHMT) transfers a one carbon unit to tetrahydrofolate (THF) to form N5,N10-methylene-tetrahydrofolate (CH2-THF). CH2-THF is the methyl donor for thymidine nucleotides, or it can be converted to N10-formyl-tetrahydrofolate (CHO-THF) for purine biosynthesis or to N5-methyl-THF (CH3-THF) to support methionine production and numerous methylation reactions via the S-adenosyl methionine (SAM) cycle.
